DIS3L2 (DIS3 mitotic control homolog (S. cerevisiae)-like 2)
Signalling relations curated in SPIKE. Organism: Homo sapiens.

Interacts with: FEZ1 (Y2H) [PMID 16169070]; VIM (Y2H) [PMID 16169070]; COPS6 (Y2H) [PMID 16169070]